Caption: The role of miR-199a in lung cancer and interplay with other ncRNAs. Promoter methylation and sponge adsorption of lncRNAs and circRNAs resulted in low expression levels of miR-199a. miR-199a acts as a tumor suppressor in lung cancer by targeting downstream genes. Overexpression of miR-199a could inhibit lung cancer cell proliferation, infiltration and migration, glycolytic pathway and tumor angiogenesis and increase lung cancer cell apoptosis. In some drug-resistant lung tumor cell lines, it also plays a sensitizing role.
Paper: miR-199a: A Tumor Suppressor with Noncoding RNA Network and Therapeutic Candidate in Lung Cancer. Wei Meng, et al. Int J Mol Sci. 2022 Aug;23(15):8518. PMC9369015, F2
Pathway figure: miR-199a: A Tumor Suppressor with Noncoding RNA Network and Therapeutic Candidate in Lung Cancer
